EC 1.3.3.16: oxazoline dehydrogenase (BRENDA)
Reaction: a [protein]-(1S,4R)-2-(C-substituted-aminomethyl)-4-acyl-2-thiazoline + O2 = a [protein]-(S)-2-(C-substituted-aminomethyl)-4-acyl-1,3-thiazole + H2O2
Class: Oxidoreductases > Acting on the CH-CH group of donors > With oxygen as acceptor
Synonyms: artG, azoline oxidase, Cyan7425_0520, cyanobactin oxidase, lynG, MbcC, mcaG, McbB, McbC, McbD, microcin B17 synthase, microcin B17-processing protein McbC, PatG, tenG, ThcOx, thiazoline oxidase, thiazoline oxidase/subtilisin-like protease
MetaCyc pathways: microcin B17 biosynthesis; patellamide A and C biosynthesis

Protein in Escherichia coli: mcbC (P23185) (dehydrogenase subunit McbC) [Ghilarov 2019]; mcbB (P23184), mcbC (P23185), mcbD (P23186) (P23184 i.e. subunit McbB, P23185 i.e. subunit McBC, P23186 i.e. subunit McbD) [Li 1996]
Natural substrates and products in Escherichia coli: a [protein]-(1S,4R)-2-(C-substituted-aminomethyl)-4-acyl-2-thiazoline + O2 -> a [protein]-(S)-2-(C-substituted-aminomethyl)-4-acyl-1,3-thiazole + H2O2 [Li 1996]; a [protein]-(S,S)-2-(C-substituted-aminomethyl)-4-acyl-2-oxazoline + O2 -> a [protein]-(S)-2-(C-substituted-aminomethyl)-4-acyl-1,3-oxazole + H2O2 [Li 1996]
Substrates and products in Escherichia coli: a [protein]-(1S,4R)-2-(C-substituted-aminomethyl)-4-acyl-2-thiazoline + O2 -> a [protein]-(S)-2-(C-substituted-aminomethyl)-4-acyl-1,3-thiazole + H2O2 [Ghilarov 2019]; a [protein]-(S,S)-2-(C-substituted-aminomethyl)-4-acyl-2-oxazoline + O2 -> a [protein]-(S)-2-(C-substituted-aminomethyl)-4-acyl-1,3-oxazole + H2O2 [Ghilarov 2019]; a [protein]-(S,S)-2-(C-substituted-aminomethyl)-4-acyl-5-methyl-2-oxazoline + O2 -> a [protein]-(S)-2-(C-substituted-aminomethyl)-4-acyl-5-methyl-1,3-oxazole + H2O2 [Ghilarov 2019]; proposed general mechanism for McbC: an activated Tyr202 abstracts a proton from the A carbon of an azoline substrate, which results in E2 elimination of the antiproton from the B carbon and hydride transfer to FMN. Instead of a proton being provided to FMN by a general base to yield FMNH2, the negative charge on N1 of FMN may be stabilized by a salt bridge with Arg233 [Ghilarov 2019]
Cofactors in Escherichia coli: FMN (each McbC subunit contributes to the binding of the FMN cofactor molecules, with Arg82 of one McbC subunit and Arg117 of the other forming salt bridges with the phosphate group and Arg181 interacting with the O2 of FMN) [Ghilarov 2019]
Function in Escherichia coli: physiological function (during biosynthesis of microcin B17, azole introduction into the microcin B17 precursor requires coordination of the activities of the heterocyclase, which converts Ser and Cys residues into azolines, and the dehydrogenase, which oxidizes the azolines to azoles) [Ghilarov 2019]; physiological function (enzyme is part of microcin B17 synthase. The complex three proteins, McbB, McbC, and McbD, that convert 14 residues into the eight mono- and bisheterocyclic moieties in vitro that confer antibiotic activity on mature microcin B17 via a three-step sequence of cyclization, net dehydration, and subsequent two-electron dehydrogenation) [Li 1996]
Subunits in Escherichia coli: x * 33000, subunit McbB, x * 31000, subunit McbC, x * 45000, subunit McbD, SDS-PAGE [Li 1996]
Crystal structure in Escherichia coli: structures of synthetase McbBCD reveal an octameric B4C2D2 complex with two bound substrate peptides. Each McbB dimer clamps the N-terminal recognition sequence, while the C-terminal heterocycle of the modified peptide is trapped in the active site of McbC. The McbD and McbC active sites are distant from each other, which necessitates alternate shuttling of the peptide substrate between them, while remaining tethered to the McbB dimer [Ghilarov 2019]
Purification in Escherichia coli: copurification of the modified McbA peptide together with all three components of the microcin B17 synthetase as a stable complex [Ghilarov 2019]
Names used in Escherichia coli: MbcC [Ghilarov 2019]; microcin B17-processing protein McbC [Ghilarov 2019]; McbB [Li 1996]; McbC [Li 1996]; McbD [Li 1996]; microcin B17 synthase [Li 1996]

Protein in Prochloron didemni: patG (Q52QJ1) [Schmidt 2005]
Substrates and products in Prochloron didemni: enzyme oxidizes the 2-thiazoline in patellamide precursor peptides [Schmidt 2005]
Function in Prochloron didemni: physiological function (the primary sequence of patellamides A and C is encoded on a single ORF that resembles a precursor peptide. This prepatellamide is heterocyclized to form thiazole and oxazoline rings, and the peptide is cleaved to yield the two cyclic patellamides, A and C) [Schmidt 2005]
Names used in Prochloron didemni: PatG [Schmidt 2005]; thiazoline oxidase/subtilisin-like protease [Schmidt 2005]

Protein in Cyanothece sp. PCC 7425: Cyan7425_0520 (B8HTZ1) [Bent 2016]
Crystal structure in Cyanothece sp. PCC 7425: to 3.15 A resolution, space group P412121 with two molecules found in the asymmetric unit. The structure is composed of a novel domain and an FMN nitroreductase domain. The N-terminal domain contains a portion (residues 7-86) which possesses the same fold as the leader binding domain of TruD, the so-called peptide-clamp domain. The C-terminal domain (residues 323-469) contains the FMN molecule and has a high degree of homology to the putative nitroreductase from Anabaena variabilis [Bent 2016]
Names used in Cyanothece sp. PCC 7425: Cyan7425_0520 [Bent 2016]; ThcOx [Bent 2016]

References:
[Bent 2016] Bent, A.F.; Mann, G.; Houssen, W.E.; Mykhaylyk, V.; Duman, R.; Thomas, L.; Jaspars, M.; Wagner, A.; Naismith, J.H. Structure of the cyanobactin oxidase ThcOx fromCyanothece sp. PCC 7425, the first structure to be solved at Diamond Light Source beamline I23 by means of S-SAD (2016), Acta Crystallogr. Sect. D, 72, 1174-1180 .
[Ghilarov 2019] Ghilarov, D.; Stevenson, C.EM.; Travin, D.Y.; Piskunova, J.; Serebryakova, M.; Maxwell, A.; Lawson, D.M.; Severinov, K. Architecture of microcin B17 synthetase an octameric protein complex converting a ribosomally synthesized peptide into a DNA gyrase poison (2019), Mol. Cell, 73, 749-762 .
[Schmidt 2005] Schmidt, E.W.; Nelson, J.T.; Rasko, D.A.; Sudek, S.; Eisen, J.A.; Haygood, M.G.; Ravel, J. Patellamide A and C biosynthesis by a microcin-like pathway in Prochloron didemni, the cyanobacterial symbiont of Lissoclinum patella (2005), Proc. Natl. Acad. Sci. USA, 102, 7315-7320 .
[Li 1996] Li, Y.M.; Milne, J.C.; Madison, L.L.; Kolter, R.; Walsh, C.T. From peptide precursors to oxazole and thiazole-containing peptide antibiotics microcin B17 synthase (1996), Science, 274, 1188-1193 .